dihydro-ML-236C-[compactin nonaketide synthase] (cpd42804) in ModelSEED biochemistry

Formed in:
- 11 NADPH + 20 H+ + 9 Malonyl-CoA + holo-[compactin nonaketide synthase] <=> 6 H2O + 11 NADP + 9 CoA + 9 CO2 + dihydro-ML-236C-[compactin nonaketide synthase] (rxn54324)
Consumed in:
- H2O + dihydro-ML-236C-[compactin nonaketide synthase] <=> H+ + dihydro-ML-236C carboxylate + holo-[compactin nonaketide synthase] (rxn54325)